RHEA:32975: a 1,2-diacyl-sn-glycero-3-phospho-L-serine + 2 H2O = sn-glycero-3-phospho-L-serine + 2 a carboxylate + 2 H(+)

Left side:
- a 1,2-diacyl-sn-glycero-3-phospho-L-serine [3-sn-phosphatidyl-L-serine(1−)]: CHEBI:57262; formula C8H11NO10PR2, charge -1; SMILES *C(=O)OC[C@H](COP(=O)([O-])OC[C@H]([NH3+])C(=O)[O-])OC(*)=O
- 2 x H2O [water]: CHEBI:15377; formula H2O, charge 0; SMILES O
Right side:
- sn-glycero-3-phospho-L-serine [sn-glycero-3-phosphoserine(1−)]: CHEBI:64765; formula C6H13NO8P, charge -1; SMILES [NH3+][C@@H](COP(=O)([O-])OC[C@H](O)CO)C(=O)[O-]
- 2 x a carboxylate [carboxylic acid anion]: CHEBI:29067; formula CO2R, charge -1; SMILES [1*]C(=O)[O-]
- 2 x H(+) [hydron]: CHEBI:15378; formula H, charge 1; SMILES [H+]
Reaction SMILES (left to right): *C(=O)OC[C@H](COP(=O)([O-])OC[C@H]([NH3+])C(=O)[O-])OC(*)=O.[H]O[H].[H]O[H]>>[NH3+][C@@H](COP(=O)([O-])OC[C@H](O)CO)C(=O)[O-].[1*]C(=O)[O-].[1*]C(=O)[O-].[H+].[H+]
Status: approved, chemically balanced.

Enzymes curated in Swiss-Prot (1 proteins, 1 organisms):
- Saccharomyces cerevisiae (strain ATCC 204508 / S288c) (Baker's yeast): PLB1, Lysophospholipase 1 (P39105; physiological direction left-to-right; experimental; PMID:10497163, PMID:15588231)

Literature: PMID:15588231
